Lipopolysaccharide 1,2-glucosyltransferase (rfaJ, b3626, UniProt P27129)

Organism: Escherichia coli K-12 MG1655
EC: 2.4.1.58
General function: Involved in transferase activity, transferring glycosyl groups
Specific function: UDP-glucose + lipopolysaccharide = UDP + D- glucosyl-lipopolysaccharide

Reactions
UDP-Glucose + LPS (1-O-antigen) <=> Uridine 5'-diphosphate + D-Glucosyllipopolysaccharide
glucosyl-galactosyl-glucosyl-inner core oligosaccharide lipid A + UDP-Glucose => glucosyl-glucosyl-galactosyl-glucosyl-inner core oligosaccharide lipid A + Hydrogen ion + Uridine 5'-diphosphate
UDP-Glucose + LPS (1-O-antigen) => Uridine 5'-diphosphate + D-glucosyl-lipopolysaccharide

Pathways
Lipopolysaccharide biosynthesis (PW000831); lipopolysaccharide biosynthesis II (PW001905); lipopolysaccharide biosynthesis III (PW002059)

Metabolites
galactosyl-(glucosyl)2-(heptosyl)3-Kdo2-lipid A-bisphosphate; galactosyl-(glucosyl)3-(heptosyl)3-Kdo2-lipid A-bisphosphate; Galactosyl-glucosyl2-heptosyl3-KDO2-lipid A-bisphosphate; Galactosyl-glucosyl3-heptosyl3-KDO2-lipid A-bisphosphate; Hydrogen ion; LPS (1-O-antigen); UDP-Glucose; Uridine 5'-diphosphate

Gene Ontology
Function: catalytic activity; lipopolysaccharide 3-alpha-galactosyltransferase activity; transferase activity; transferase activity, transferring glycosyl groups; UDP-galactosyltransferase activity; UDP-glycosyltransferase activity
Process: lipid biosynthetic process; lipid metabolic process; lipopolysaccharide biosynthetic process; metabolic process; primary metabolic process

References
PMID 9278503, PMID 16738553, PMID 1624461, PMID 8041620